EC 1.2.1.83: 3-succinoylsemialdehyde-pyridine dehydrogenase (BRENDA)
MetaCyc pathways: nicotine degradation II (pyrrolidine pathway); nicotine degradation IV

Protein in Pseudomonas sp.: ald (H8ZPX2) [Qiu 2012]
Substrates and products in Pseudomonas sp.: 4-oxo-4-(pyridin-3-yl)butanal + NADP+ + H2O -> 4-oxo-4-(pyridin-3-yl)butanoate + NADPH + H+ [Qiu 2012]
Cofactors in Pseudomonas sp.: no cofactor: NAD+ [Qiu 2012]; NADP+ (specific for NADP+) [Qiu 2012]
Function in Pseudomonas sp.: physiological function (an enzyme deletion strain is still able to grow on pseudoxynicotine, the cell growth and the rate of pseudoxynicotine removal are initially slightly reduced. After the deletion strain is cultured with pseudoxynicotine for several generations, the pseudoxynicotine degradation characteristics reach the wild-type level) [Qiu 2012]
Cloning in Pseudomonas sp.: expression in Escherichia coli [Qiu 2012]
Names used in Pseudomonas sp.: ALD [Qiu 2012]; SapD [Qiu 2012]

Protein in Pseudomonas sp. HZN6: ald (H8ZPX2) [Qiu 2012]
Substrates and products in Pseudomonas sp. HZN6: 4-oxo-4-(pyridin-3-yl)butanal + NADP+ + H2O -> 4-oxo-4-(pyridin-3-yl)butanoate + NADPH + H+ [Qiu 2012]

References:
[Qiu 2012] Qiu, J.; Ma, Y.; Wen, Y.; Chen, L.; Wu, L.; Liu, W. Functional identification of two novel genes from Pseudomonas sp. strain HZN6 involved in the catabolism of nicotine (2012), Appl. Environ. Microbiol., 78, 2154-2160.